A compound

[Properties]
* Formula: C13H10O8
* Exact mass: 294.0376
* Mol weight: 294.21

The compound described above: Tricrozarin A
KEGG compound C10406

[Cross-references]
* CAS: 107817-60-7
* PubChem: 12592
* ChEBI: 9697
* KNApSAcK: C00002865
* NIKKAJI: J2.773.182A
